Pathway figure: Clinical Landscape of PARP Inhibitors in Ovarian Cancer: Molecular Mechanisms and Clues to Overcome Resistance
Paper: Clinical Landscape of PARP Inhibitors in Ovarian Cancer: Molecular Mechanisms and Clues to Overcome Resistance. Satoru Kyo, et al. Cancers (Basel). 2022 May;14(10):2504. PMC9139943, F3
Text mining of the figure suggests these Homo sapiens genes: SSB, XRCC1, FEN1, ATR, MRE11, EXO1, MUS81
Text mining of the figure suggests these Mus musculus genes: Ssb, Xrcc1, Fen1, Atr, Exo1, Mus81

Caption: Dysfunction of DDR or PARPis induce the cGAS-STING pathway to activate cytosolic immunity. While some DDR dysfunction leads to increased tumor mutation burden (TMB) or tumor neoantigen burden (TNB), which enhances tumor antigenicity, other DDR dysfunction, such as via PARPis, causes stalled replication forks, triggering ATR/CHK1 activation leading to upregulated PD-L1, and replication stress responses inducing fork degradation via several nucleases, including MRE11, EXO1, and MUS81, result in the generation of cytosolic nuclear acids (cNAs). Fork collapse by the above nucleases induces genetic instability and generates micronuclei, which rupture and become cNAs. These cNAs are recognized by pattern recognition receptors (PRRs) as part of the innate immune response, triggering cGAS-STING signaling to increase cytosolic immunity. These acronyms are defined as follows: ALR, AIM2-like receptors; ATR, ataxia-telangiectasia-mutated protein kinase; cGAS, cyclic GMP-AMP synthase; CHK1, checkpoint kinase 1; DDR, DNA damage response; DSB, double strand break; FEN1, flap endonuclease 1; HR, homologous recombination; MMR, mismatch repair deficiency; PD-L1, programmed cell death ligand-1; RLR, RIG1-like receptors; RPA, replication protein A; SSB, single strand break; TLR, Toll-like receptors; NLR, NOD-like receptors; STING, stimulator of interferon genes; XRCC1, X-ray repair cross-complementing 1.
